SIAH1
Organism: Homo sapiens

Complexes listed under this subunit:
- SIAH1, CACYBP [PDB; PDB:2a25]
- SIAH1 x2, AXIN2 [PDB; PDB:8heo]
- SIAH1 x2 [PDB; PDB:4ca1, PDB:4c9z]
- USP19 x2, SIAH1 x2 [PDB; PDB:4x3g]